Data on one enzyme class from the literature (BRENDA)

Natural substrates and products:
- UDP-alpha-D-glucuronate + an archaeal dolichyl beta-D-glucosyl phosphate -> UDP + an archaeal dolichyl beta-D-glucuronosyl-(1->3)-beta-D-glucosyl phosphate; Haloferax volcanii [Elharar 2017]

Localisation:
- membrane; Haloferax volcanii [Elharar 2017]

Enzyme: EC 2.4.1.356: glucosyl-dolichyl phosphate glucuronosyltransferase.
Synonyms: aglG, HVO_1529
MetaCyc pathways: protein N-glycosylation (Haloferax volcanii)
Protein:
- aglG (D4GYH3); Haloferax volcanii [Elharar 2017]
Names used:
- aglG; Haloferax volcanii [Elharar 2017]

References:
[Elharar 2017] Elharar, Y.; Podilapu, A.; Guan, Z.; Kulkarni, S.; Eichler, J. assembling glycan-charged dolichol phosphates chemoenzymatic synthesis of a Haloferax volcanii N-glycosylation pathway intermediate (2017), Bioconjug. Chem., 28, 2461-2470 .